Pathway: sucrose metabolism
Organism: Capsicum annuum (Capsicum pepper)

Class: Glycan biosynthesis

Member: Acid beta-fructofuranosidase AIV-18, UniProt P93761, EC 3.2.1.26
  Hydrolysis of terminal non-reducing beta-D-fructofuranoside residues in beta-D-fructofuranosides.
  Location: Membrane; Single-pass type II membrane protein. Vacuole lumen
  Evidence for the pathway: curator inference
